Influenza A virus use of BinCARD1 to facilitate the binding of viral NP to importin A7 is counteracted by TBK1-p62 axis-mediated autophagy
Influenza A virus use of BinCARD1 to facilitate the binding of viral NP to importin α7 is counteracted by TBK1-p62 axis-mediated autophagy. Xuyuan Wang, et al. Cell Mol Immunol. 2022 Oct;19(10):1168-1184. PMC9508095, F9

Schematic model showing the role of BinCARD1 in the replication cycle of IAV. BinCARD1 interacts with IAV NP and enhances the interaction between NP and IMP α7, thereby facilitating the nuclear import of the vRNP complex and newly synthesized NP. In contrast, the role played by BinCARD1 in promoting IAV replication is counteracted by the host defense system: BinCARD1-mediated Lys63-linked polyubiquitination of TRAF3 favors the activation of the RIG-I innate immune signaling pathway, and polyubiquitinated BinCARD1 is subjected to selective autophagic degradation via the TBK1-p62 axis

Automatic matches of the figure's words to Homo sapiens gene names (unchecked): IRF3, TRAF3, TBK1
Automatic matches of the figure's words to Mus musculus gene names (unchecked): Irf3, Traf3, Tbk1
